HSP42 (SGD:S000002578)
GO-CAM causal activity model. Organism: Saccharomyces cerevisiae S288C.

Annotated activities:
- HSP42 acts in cytoskeleton organization [mutant phenotype: PMID 9199338]
- HSP42 has obsolete unfolded protein binding [sequence similarity: PMID 8576246]
- HSP42 has protein sequestering activity [mutant phenotype: PMID 31649258]
Other statements:
- HSP42 (located in cytoplasm) [high throughput direct assay: PMID 22842922]